phenolphtiocerol (cpd16024) in ModelSEED biochemistry

formula C35H64O4, charge 0, mass 548.0

BiGG pphthiocerol

Formed in:
- NADPH + S-Adenosyl-L-methionine + phenolic phthiodiolone <=> NADP + S-Adenosyl-homocysteine + phenolphtiocerol (rxn10691)
Consumed in:
- 2 H+ + phenolphtiocerol + 2 tetra-methyl octacosanoate <=> 2 H2O + phenol phthiocerol dimycocerosate (Mtb) (rxn10716)